MNXR158774: Steryl-Ester Acylhydrolase

Reaction: heptadecanoate (MNXM11802) + H(+) (MNXM1) + cholesterol (MNXM726122) = Cholest-5-En-3B-Yl (Heptadecanoate) (MNXM744570) + H2O (WATER)
Mass and charge balanced.
Compounds:
- heptadecanoate (MNXM11802; chebi:32366), C17H33O2, charge -1, SMILES CCCCCCCCCCCCCCCCC(=O)[O-]
- H(+) (MNXM1; mnx:PROTON), H, charge 1, SMILES [H+]
- cholesterol (MNXM726122; chebi:16113), C27H46O, charge 0, SMILES CC(C)CCC[C@@H](C)[C@H]1CC[C@H]2[C@@H]3CC=C4C[C@@H](O)CC[C@]4(C)[C@H]3CC[C@]12C
- Cholest-5-En-3B-Yl (Heptadecanoate) (MNXM744570; biggM:M01495), C44H78O2, charge 0, SMILES CCCCCCCCCCCCCCCCC(=O)O[C@H]1CC[C@@]2(C)C(=CCC3C4CCC([C@H](C)CCCC(C)C)[C@@]4(C)CCC32)C1
- H2O (WATER; mnx:WATER), H2O, charge 0, SMILES [H]O[H]

The same reaction in each source database:
- BiGG HMR_3694 (Steryl-Ester Acylhydrolase): H+ + Chsterol c + Heptadecanoate  C170  C17H33O2 = H2O H2O + Cholest-5-En-3B-Yl (Heptadecanoate)
- VMH HMR_3548: Water + Cholest-5-En-3B-Yl (Heptadecanoate) => h + cholesterol + margarate
- VMH HMR_3694: Water + Cholest-5-En-3B-Yl (Heptadecanoate) => h + cholesterol + margarate
